MNXR183280: flavanone,NADPH:oxygen oxidoreductase

Reaction: 2 H(+) + (2S)-flavanone + 2 O2 + 2 NADPH = 2 NADP(+) + 3',5'-Dihydroxyflavanone + 2 H2O
Mass and charge balanced.

The same reaction in each source database:
- ModelSEED rxn39989 (flavanone,NADPH:oxygen oxidoreductase): 2 NADPH + 2 O2 + 2 H+ + Flavanone = 2 H2O + 2 NADP + 3',5'-Dihydroxyflavanone
